Kinetic measurements of one enzymatic reaction
Lactobacillus brevis: alcohol dehydrogenase (NADP+) (EC 1.1.1.2), radh (Q84EX5). Source: Metabolomics for biotransformations: Intracellular redox cofactor analysis and enzyme kinetics offer insight into whole cell processes (PMID 19489025).
  forward direction; rate law Bisubstrate Michaelis-Menten with competititve product inhibition; recombinant; pH 6, 30 °C; concentration(Methyl acetoacetate) 0.2 to 1 M, concentration(unknown compound) 2 mg/ml, Vmax 0.0001083 ± 5.927e-06 katal g^-1, Km(Methyl acetoacetate) 0.049 ± 0.01161 M, concentration(Methyl 3-hydroxybutanoate) 0.1 to 1 M, Ki(Methyl 3-hydroxybutanoate) 0.1843 ± 0.00502 M, concentration(NADH) 0.0001 to 0.0045 M, Km(NADH) 0.0022 ± 0.0003015 M
  reverse direction; rate law Bisubstrate Michaelis-Menten with competititve product inhibition; recombinant; pH 6, 30 °C; Km(NAD+) 0.00038 ± 0.0001095 M, Vmax 2.167e-07 ± 6.667e-09 katal g^-1, concentration(Methyl acetoacetate) 0 to 0.4 M, concentration(NAD+) 0.0001 to 0.006 M, Km(Methyl 3-hydroxybutanoate) 0.1254 ± 0.02199 M, concentration(Methyl 3-hydroxybutanoate) 0 to 1.7 M, Ki(Methyl acetoacetate) 0.00291 ± 0.0006135 M, concentration(unknown compound) 20 mg/ml

Reaction: NADH + H+ + Methyl acetoacetate <-> NAD+ + Methyl 3-hydroxybutanoate (SABIO-RK)